Participants:
- L-idonate: CHEBI:17796; formula C6H11O7, charge -1; SMILES O=C([O-])[C@H](O)[C@@H](O)[C@H](O)[C@@H](O)CO
- NAD(+) [NAD(1−)]: CHEBI:57540; formula C21H26N7O14P2, charge -1; SMILES NC(=O)c1ccc[n+]([C@@H]2O[C@H](COP(=O)([O-])OP(=O)([O-])OC[C@H]3O[C@@H](n4cnc5c(N)ncnc54)[C@H](O)[C@@H]3O)[C@@H](O)[C@H]2O)c1
- 2-dehydro-L-idonate: CHEBI:36602; formula C6H9O7, charge -1; SMILES O=C([O-])C(=O)[C@@H](O)[C@H](O)[C@@H](O)CO
- NADH [NADH(2−)]: CHEBI:57945; formula C21H27N7O14P2, charge -2; SMILES NC(=O)C1=CN([C@@H]2O[C@H](COP(=O)([O-])OP(=O)([O-])OC[C@H]3O[C@@H](n4cnc5c(N)ncnc54)[C@H](O)[C@@H]3O)[C@@H](O)[C@H]2O)C=CC1
- H(+) [hydron]: CHEBI:15378; formula H, charge 1; SMILES [H+]
Reaction SMILES (left to right): O=C([O-])[C@H](O)[C@@H](O)[C@H](O)[C@@H](O)CO.NC(=O)C1=CC=C[N+]([C@@H]2O[C@H](COP(=O)([O-])OP(=O)([O-])OC[C@H]3O[C@@H](N4C=NC5=C4N=CN=C5N)[C@H](O)[C@@H]3O)[C@@H](O)[C@H]2O)=C1>>O=C([O-])C(=O)[C@@H](O)[C@H](O)[C@@H](O)CO.NC(=O)C1=CN([C@@H]2O[C@H](COP(=O)([O-])OP(=O)([O-])OC[C@H]3O[C@@H](N4C=NC5=C4N=CN=C5N)[C@H](O)[C@@H]3O)[C@@H](O)[C@H]2O)C=CC1.[H+]
Status: approved, chemically balanced.

Enzymes curated in Swiss-Prot (1 proteins, 1 organisms):
- Vitis vinifera (Grape): 2KGR, Glyoxylate/hydroxypyruvate/pyruvate reductase 2KGR (A5CAL1; physiological direction left-to-right; experimental; PMID:31488549)

Literature: PMID:31488549

These participants make up RHEA:27818: L-idonate + NAD(+) = 2-dehydro-L-idonate + NADH + H(+)
